Organism: Homo sapiens

Regulation collected from pathway and interaction resources:
ID2 (DNA-binding protein inhibitor ID-2) inhibits [this gene product] [Cui2007, HINT, HPRD, IntAct, Lit-BM-17, NetPath, SIGNOR, SPIKE, Wang; PMID 10915743, 19321746, 33961781, 35440621, 9242638, 11591653, 22354994, 26735018, 1922066]
TAL1 (T-cell acute lymphocytic leukemia protein 1) inhibits [this gene product] [HINT, HPRD, IntAct, Lit-BM-17, Wang; PMID 16407974, 19497860, 21179004, 23831025, 33961781, 7568177, 8159721, 9824680, 9507011]
ID3 (DNA-binding protein inhibitor ID-3) inhibits [this gene product] [HINT, HPRD, HuRI, Lit-BM-17, SIGNOR, SPIKE; PMID 10915743, 9242638, 9525934, 8759016, 22354994, 11175815, 12614353, 15016815]
ID1 (DNA-binding protein inhibitor ID-1) inhibits [this gene product] [Cui2007, HINT, HPRD, HuRI, Lit-BM-17, NetPath, SIGNOR, SPIKE, Wang; PMID 10915743, 19125693, 26496610, 9242638, 11591653, 22354994, 1922066]
CTNNB1 (Catenin beta-1) activates (majority of sources) or inhibits [this gene product] [HPRD, KEGG, NetPath, SignaLink3, Wang; PMID 12107263, 15327769, 9488439, 11136974, 23331499]
NLK (Serine/threonine-protein kinase NLK) inhibits [this gene product] [ACSN, HPRD, PhosphoSite, Wang, phosphoELM; PMID 11274345, 14960582, 18855897, 20194509]
CDK2 (Cyclin-dependent kinase 2) acts on [this gene product] [HPRD, NetworKIN, PhosphoSite, iPTMnet; PMID 17570479, 11114297]
MAPK14 (Mitogen-activated protein kinase 14) activates [this gene product] [NetworKIN, Reactome, SIGNOR, iPTMnet; PMID 17570479, 15719023]
MAPKAPK2 (MAP kinase-activated protein kinase 2) activates [this gene product] [HPRD, PhosphoPoint, SIGNOR; PMID 10781029, 20626350]
CREB1 (Cyclic AMP-responsive element-binding protein 1) activates [this gene product] [SPIKE; PMID 20864035]
CSNK1E (Casein kinase I isoform epsilon) activates [this gene product] [SIGNOR; PMID 11524435]
HIPK2 (Homeodomain-interacting protein kinase 2) inhibits [this gene product] [SIGNOR; PMID 21285352]
LYL1 (Protein lyl-1) inhibits [this gene product] [HPRD, KEGG, Lit-BM-17, Wang; PMID 8628307]
MAP3K10 (Mitogen-activated protein kinase kinase kinase 10) inhibits [this gene product] [HPRD, PhosphoSite, SIGNOR, iPTMnet, phosphoELM; PMID 19801649]
MAPK1 (Mitogen-activated protein kinase 1) inhibits (majority of sources) or activates [this gene product] [CancerCellMap, HPRD, HPRD-phos, PhosphoPoint, PhosphoSite, SIGNOR, Wang, iPTMnet, phosphoELM; PMID 14592976]
MAPK11 (Mitogen-activated protein kinase 11) activates [this gene product] [Reactome, SIGNOR, iPTMnet; PMID 15719023]
MAPK3 (Mitogen-activated protein kinase 3) inhibits (majority of sources) or activates [this gene product] [CancerCellMap, HPRD, HPRD-phos, PhosphoPoint, PhosphoSite, SIGNOR, SPIKE, Wang, iPTMnet, phosphoELM; PMID 14592976]
MAPKAPK3 (MAP kinase-activated protein kinase 3) acts on [this gene product] [HPRD, Lit-BM-17, PhosphoPoint; PMID 10781029]
MSC (Musculin) inhibits [this gene product] [HPRD, SIGNOR; PMID 9584154]
NOTCH1 (Neurogenic locus notch homolog protein 1) inhibits [this gene product] [SIGNOR; PMID 9528794]
NOTCH2 (Neurogenic locus notch homolog protein 2) inhibits [this gene product] [SIGNOR; PMID 9528794]
PAK5 (Serine/threonine-protein kinase PAK 5) activates [this gene product] [PhosphoSite, RLIMS-P, SIGNOR, iPTMnet; PMID 26212009]
RANBP17 (Ran-binding protein 17) activates [this gene product] [SIGNOR; PMID 20503194]
SKP1 (S-phase kinase-associated protein 1) activates [this gene product] [CancerCellMap, Cui2007, Wang; PMID 14592976]
Signalling regulators without a cited paper, each acts on [this gene product]: CDK4 [HPRD, PhosphoSite, iPTMnet]; MAPK10, MAPK15, MAPK4, MAPK6, MAPK7, MAPK8, MAPK9 [HPRD, PhosphoSite, phosphoELM]
Signalling regulators without a cited paper, each activates [this gene product]: CDK6, FGFR2 [PhosphoNetworks, Wang]; CSNK1A1, FZD1, LRP6, WNT1 [Wang]; HAT1, KAT7 [Cui2007, Wang]
ID3 (DNA-binding protein inhibitor ID-3) represses transcription of [this gene product] [ExTRI, TRRUST; PMID 20191379, 24492847]
FHL2 (Four and a half LIM domains protein 2) represses transcription of [this gene product] [GOA; PMID 15509787]
FIGLA (Factor in the germline alpha) induces transcription of [this gene product] [TRRUST, DoRothEA confidence D; PMID 18499083]
LDB1 (LIM domain-binding protein 1) represses transcription of [this gene product] [TRRUST; PMID 10767331]
LEF1 (Lymphoid enhancer-binding factor 1) induces transcription of [this gene product] [JASPAR, RegNetwork, TRED, TRRUST, DoRothEA confidence A; PMID 8479911]
LMX1B (LIM homeobox transcription factor 1-beta) induces transcription of [this gene product] [GEREDB, TRRUST, DoRothEA confidence D; PMID 10767331]
TCF23 (Transcription factor 23) represses transcription of [this gene product] [GOA; PMID 10652346]
TWIST1 (Twist-related protein 1) represses transcription of [this gene product] [Pavlidis2021; PMID 20952688]
hsa-miR-17-5p targets the mRNA of [this gene product] [miRTarBase; PMID 23492770]
hsa-miR-506 targets the mRNA of [this gene product] [miRTarBase; PMID 27538704]
Phosphorylation at Ser39 by PAK5 [PhosphoSite, RLIMS-P, SIGNOR; PMID 26212009]
Phosphorylation at Ser139 by MAPK14 [Reactome, SIGNOR; PMID 15719023]; MAPK11 [Reactome, SIGNOR; PMID 15719023]; CDK2 [HPRD, PhosphoSite]; CDK4 [HPRD, PhosphoSite]
Phosphorylation at Ser245 by CDK2 [PhosphoSite]; CDK4 [PhosphoSite]
Phosphorylation at Ser341 by MAP3K10 [PhosphoSite, SIGNOR; PMID 19801649]
Phosphorylation at Ser352 by MAP3K10 [PhosphoSite, SIGNOR; PMID 19801649]; MAPK1 [PhosphoSite]
Phosphorylation at Thr355 by MAP3K10 [HPRD, PhosphoSite, SIGNOR, phosphoELM; PMID 19801649]; MAPK1 [HPRD, KEA, PhosphoSite, SIGNOR, phosphoELM; PMID 14592976]; MAPK3 [HPRD, KEA, PhosphoSite, SIGNOR, phosphoELM; PMID 14592976]; MAPK6 [HPRD, PhosphoSite, phosphoELM]; MAPK4 [HPRD, PhosphoSite, phosphoELM]; MAPK7 [HPRD, PhosphoSite, phosphoELM]; MAPK15 [HPRD, PhosphoSite, phosphoELM]; MAPK8 [HPRD, PhosphoSite, phosphoELM]; MAPK9 [HPRD, PhosphoSite, phosphoELM]; MAPK10 [HPRD, PhosphoSite, phosphoELM]; NLK [HPRD, PhosphoSite, phosphoELM]
Phosphorylation at Ser359 by MAP3K10 [PhosphoSite, SIGNOR; PMID 19801649]; MAPK1 [PhosphoSite]
Phosphorylation at Ser379 by MAP3K10 [HPRD, PhosphoSite, SIGNOR, phosphoELM; PMID 19801649]
Binding partners, no direction known: ASCL1 [BioGRID, HINT, IntAct, Lit-BM-17, SPIKE; PMID 15318167, 10903890, 33961781, 17145710]; ASCL3 [HINT, HPRD, HuRI; PMID 33961781, 11784080]; CREBBP [BioGRID, HINT, HPRD, Lit-BM-17, Wang; PMID 22387215, 12435739, 15507449, 22207202, 32098872]; EP300 [HINT, HPRD; PMID 12435739, 14752053, 15934135, 22207202, 32098872]; EPS8 [Cui2007, Wang]; HAND1 [HINT, HPRD, HuRI; PMID 16043483, 10924525, 11802795]; HAND2 [BioGRID, HINT, HPRD; PMID 11812799, 33961781, 15351717]; KAT2B [HINT, HPRD; PMID 12435739, 15507449]; LMX1A [Lit-BM-17, SPIKE; PMID 9199284]; MYF5 [BioGRID, HINT, HPRD, Lit-BM-17; PMID 2385294, 9242638]; MYOG [BioGRID, DIP, HINT, HPRD, Lit-BM-17; PMID 1325437, 2163343, 33961781, 9242638, 26186194]; PARP1 [DIP, Lit-BM-17; PMID 9050988]; PSMD4 [Cui2007, HPRD, Lit-BM-17, NetPath, SPIKE, Wang; PMID 9235903]; PSMD9 [HPRD, LMPID; PMID 10567574, 25009770]; RUNX1T1 [HPRD, SPIKE; PMID 15333839, 16713569]; SKP2 [BioGRID, CancerCellMap, Cui2007, HPRD, NetPath, SPIKE, Wang; PMID 14592976]; TCF21 [HPRD, Lit-BM-17; PMID 11591653, 21771727]; [this gene product] [HINT, HPRD; PMID 10915743, 9050988, 10567574, 15351717, 1649701, 2503252, 7623842, 8628307, 8900141, 8948587, 9584154]; TLE1 [HINT, Wang; PMID 18611861, 24596249]; TWIST1 [HINT, HPRD, IntAct, Lit-BM-17, SPIKE; PMID 10749989, 33961781, 11248247, 20714342, 22354994]; TWIST2 [HINT, HuRI; PMID 33961781]; UBE2I [HPRD, Lit-BM-17; PMID 10497239]

Intercellular roles and location: intracellular
NetPath pathways: B cell receptor (BCR); Inhibitor of differentiation (ID); Notch; Wnt
SignaLink pathways: WNT

Target: TCF3
Identifier: P15923
Protein name: Transcription factor E2-alpha